Atp5b
Organism: Mus musculus

Ligands in cell-cell communication lists:
1. Apoa1 (Apolipoprotein A-I): listed by NicheNet v1; predicted
2. Copa (Coatomer subunit alpha): listed by NicheNet v1; predicted
3. Gpi1: listed by NicheNet v1; predicted
4. Pkd1 (Polycystin-1): listed by NicheNet v1; predicted